MNXR166268: glycogenin glucosyltransferase

Reaction: L-tyrosyl-[glycogenin] + UDP-alpha-D-glucose = alpha-D-glucosyl-L-tyrosyl-[glycogenin] + UDP
Not balanced or not checked.
EC numbers: 2.4.1.186 (glycogenin glucosyltransferase)

The same reaction in each source database:
- Rhea 23360: L-tyrosyl-[glycogenin] + UDP-alpha-D-glucose = alpha-D-glucosyl-L-tyrosyl-[glycogenin] + UDP + H(+)
